Reaction catalysed:
- diisopropyl fluorophosphate + H2O = diisopropyl phosphate + fluoride + 2 H(+)
Rhea reactions: diisopropyl fluorophosphate + H2O = diisopropyl phosphate + fluoride + 2 H(+) (RHEA:24100)
Cofactors recorded on its proteins: Mn(2+) (2), Ca(2+) (1)

Swiss-Prot proteins (3 in 3 organisms):
- Alteromonas sp: pepQ (Q44238)
- Loligo vulgaris (Common European squid): Q7SIG4
- Pseudoalteromonas haloplanktis (Alteromonas haloplanktis): pepQ (P77814)

This is EC 3.8.2.2, diisopropyl-fluorophosphatase.
Other names: DFPase; diisopropylfluorophosphonate dehalogenase; diisopropylphosphofluoridase; isopropylphosphorofluoridase; OPAA; OPA anhydrase; organophosphate acid anhydrase; organophosphorus acid anhydrolase; somanase; tabunase
Class: Hydrolases (EC 3.-.-.-) > Acting on halide bonds (EC 3.8.-.-) > In P-halide compounds (EC 3.8.2.-)
Comments:
- Acts on phosphorus anhydride bonds (such as phosphorus-halide and phosphorus-cyanide) in organophosphorus compounds (including nerve gases).
- Inhibited by chelating agents; required divalent cations.
- Related to EC 3.1.8.1.
- Formerly EC 3.1.8.2.
